MNXR153683: Glucose 1 phosphate transport via phosphate antiport

Reaction: D-glucopyranose 1-phosphate (MNXM1364212) [side 1] + 2 phosphate (MNXM9) [side 2] = D-glucopyranose 1-phosphate (MNXM1364212) [side 2] + 2 phosphate (MNXM9) [side 1]
Mass and charge balanced. Transport between compartments.
Compounds:
- D-glucopyranose 1-phosphate (MNXM1364212; chebi:57629), C6H11O9P, charge -2, SMILES O=P([O-])([O-])OC1O[C@H](CO)[C@@H](O)[C@H](O)[C@H]1O
- phosphate (MNXM9; chebi:43474), HO4P, charge -2, SMILES [H]OP(=O)([O-])[O-]

The same reaction in each source database:
- BiGG G1Pt6_2 (Glucose 1 phosphate transport via phosphate antiport): D-Glucose 1-phosphate [cytosol] + 2 Phosphate [extracellular] = 2 Phosphate [cytosol] + D-Glucose 1-phosphate [extracellular]
